MNXR141595: maleimide hydrolase

Reaction: 2-carbamoylbenzoic acid = phthalimide + H2O
Mass and charge balanced.
Compounds:
- 2-carbamoylbenzoic acid (MNXM34923; chebi:50736), C8H7NO3, charge 0, SMILES NC(=O)C1=CC=CC=C1C(=O)O
- phthalimide (MNXM75231; chebi:38817), C8H5NO2, charge 0, SMILES O=C1NC(=O)C2=C1C=CC=C2
- H2O (WATER; mnx:WATER), H2O, charge 0, SMILES [H]O[H]
EC numbers: 3.5.2.16 (maleimide hydrolase); 3.5.2.2 (dihydropyrimidinase)

The same reaction in each source database:
- SABIO-RK 13323: H2O + Phthalimide = Phthalamic acid
